Cilastatin
organism not stated, Comparative Toxicogenomics Database, MeSH D015377

Cilastatin results in decreased activity of protein:
- DPEP1 (PMID 20435919)
